A drug

Properties
* Formula: C43H73N2O14R
* Source: Streptomyces ambofaciens

Efficacy
* Antibiotic, Protein biosynthesis inhibitor

Targets
* 50S ribosomal subunit

Pathways of the targets
* Ribosome (ko03010)

Class
* Antibacterial
* DG01551  Macrolide antibiotic
* DG01876  16-Membered ring macrolide antibiotic

This drug is Spiramycin (JAN/USAN/INN).
KEGG drug D05908
Also called: Rovamycin (TN)

Classification
* Anatomical Therapeutic Chemical (ATC) classification > J ANTIINFECTIVES FOR SYSTEMIC USE > J01 ANTIBACTERIALS FOR SYSTEMIC USE > J01F MACROLIDES, LINCOSAMIDES AND STREPTOGRAMINS > J01FA Macrolides > J01FA02 Spiramycin
* Therapeutic category of drugs in Japan > 6  Agents against pathologic organisms and parasites > 64  Parasitics (systemic) > 641  Antiprotozoans > 6419  Others
* Drug groups > Antibacterial > DG01551  Macrolide antibiotic > DG01876  16-Membered ring macrolide antibiotic > DG00602  Spiramycin
* Drug classes > Antibacterial > DG01551  Macrolide antibiotic
* Antimicrobials > Antibacterials > Protein biosynthesis inhibitor > Macrolide
* New drug approvals in Japan [br08318.html] > Drugs with new active ingredients

Comment
* R: See Spiramycin
* Same as: C01754
* Therapeutic category: 6419
* ATC code: J01FA02
* Chemical structure group: DG00602
* Product (DG00602): D05908<JP> D02420<JP>

Cross-references
* CAS: 8025-81-8
* PubChem: 47207566
* NIKKAJI: J203.517K
